spermine biosynthesis

Organism: Mus musculus
Source: MouseCyc (gene list; steps from MetaCyc)

Reactions in order:
1. S-adenosyl-L-methionine + H+ => S-adenosyl 3-(methylsulfanyl)propylamine + CO2 (EC 4.1.1.50; SAMDECARB-RXN)
2. spermidine + S-adenosyl 3-(methylsulfanyl)propylamine => H+ + spermine + S-methyl-5'-thioadenosine (EC 2.5.1.22; SPERMINE-SYNTHASE-RXN)

Genes (3): Sms, Amd2, Amd1

Identifier: ARGSPECAT-PWY
Synonyms: Spermine Syn
Pathway class: Amide, Amidine, Amine, and Polyamine Biosynthesis
Linked pathways: spermine -> β-alanine biosynthesis; S-adenosyl-L-methionine -> S-adenosyl-L-methionine biosynthesis; spermidine -> spermidine biosynthesis I
Expected taxonomic range: Eukaryota; Bacteria; Archaea
Key reactions: spermine synthase
References: PMID 4873311, 1409623, 9573363, 2185470, 9467015, 4875413, 3157043, 15459188, 13538999

Summary (from the reference record of this pathway):
The polyamines (the most common of which are putrescine, spermidine, and spermine) are a group of positively charged organic polycations that are involved in many biological processes, including binding to nucleic acids, stabilizing membranes, and stimulating several enzymes [PMID 3157043, 4873311, 1409623, 2185470]. While it is clear that polyamines are essential for normal cell growth, we still do not fully understand their specific molecular functions in vivo [PMID 3157043]. putrescine and spermidine are found in all life forms, and spermine is found mostly in eukaryotes. A few bacterial species that were reported to contain spermine include Pseudomonas aeruginosa [PMID 4875413] and Geobacillus stearothermophilus [PMID 13538999].

Unlike spermidine, spermine is not essential for viability in eukaryotes. Exogenous spermine supported growth of spermidine-depleted cells only after its degradation into spermidine [Kramer96] and spermine-defficient transgenic mice, which were generated by eliminating the SpmS gene, located on the X chromosome, were viable [PMID 9467015]. Although, the lack of spermine biosynthesis resulted in a phenotype in affected males that included symptoms of circling behavior, hyperactivity, head shaking, inner ear abnormalities, deafness, sterility, a profound postnatal growth retardation, and a propensity to sudden death. The symptoms were eliminated when the gene was overexpressed in the mice. These results showed that spermine synthesis is needed for normal growth, viability, and fertility in male mice [PMID 15459188].

In Saccharomyces cerevisiae the lack of SPE4 had no obvious manifestation on the mutant phenotype and the homozygous Δspe4 diploid cells sporulated normally indicating that spermine in yeast was not essential for growth and development. Hence, the role of spermine in yeast remains unclear and needs further research. The high amino acid identity (50%) between the spermidine synthase and spermine synthase prompted the suggestion that spermine synthase may have been descended from spermidine synthase by gene duplication [PMID 9573363].

spermine is formed by the addition of a propylamine moiety to spermidine, catalyzed by an aminopropyltransferase termed spermine synthase. The source of the propylamine group is decarboxylated S-adenosyl-L-methionine ( S-adenosyl 3-(methylthio)propylamine) which is produced by the action of the pyruvoyl-containing enzyme S-adenosylmethionine decarboxylase. The other product of the aminopropyltransferase reaction is S-methyl-5'-thioadenosine (MTA), which is recycled back to L-methionine.
